# GHR-LYN complex

Organism: Homo sapiens
Source: CORUM
Cell line: HEK293T cells
Purification: coimmunoprecipitation
Reference: PMID 37163374

GHR exhibits distinct mobility states within the cell membrane and activation of LYN by GH mediates GHR immobilization, thereby initiating its nanoclustering in the membrane. LYN mediates cytokine receptor degradation, thereby controlling receptor turnover and activity. JAK2 and LYN compete for GHR binding and have opposing effects on receptor stability and nanoscale organization at the plasma membrane (PMID: 37163374). The growth hormone receptor GHR is post-translationally cleaved to produce soluble growth hormone-binding protein GHBP. The protein in this complex is GHR.

Subunits (2):
- GHR (growth hormone receptor): Growth hormone receptor
- LYN (LYN proto-oncogene, Src family tyrosine kinase): Tyrosine-protein kinase Lyn

Functions: proteasomal protein catabolic process; cytokine-mediated signaling pathway; growth hormone receptor signaling pathway
